Transport, extracellular in Homo sapiens (part 6 of 22)
Subsystem of Recon3D, a genome-scale metabolic model of Homo sapiens, version 3.01. It holds 2851 reactions and 317 genes.

692. Y+Lat2 Utilized Transport
   Sodium [extracellular space] + L-Glutamine [extracellular space] + L-Isoleucine [cytosol] => Sodium [cytosol] + L-Glutamine [cytosol] + L-Isoleucine [extracellular space]
   Genes: SLC7A6
   Evidence: PMID 14770309, 14770310

693. Amino Acid-Polyamine-Organocation (Apc) Tcdb:2.A.3.8.15
   L-Glutamine [cytosol] + L-Lysine [extracellular space] => L-Glutamine [extracellular space] + L-Lysine [cytosol]
   Genes: SLC7A9
   Evidence: PMID 14770309, 14770310

694. Y+Lat2 Utilized Transport
   Sodium [extracellular space] + L-Glutamine [extracellular space] + L-Lysine [cytosol] => Sodium [cytosol] + L-Glutamine [cytosol] + L-Lysine [extracellular space]
   Genes: SLC7A6
   Evidence: PMID 14770309, 14770310

695. Amino Acid-Polyamine-Organocation (Apc) Tcdb:2.A.3.8.15
   L-Glutamine [cytosol] + Ornithine [extracellular space] => Ornithine [cytosol] + L-Glutamine [extracellular space]
   Genes: SLC7A9
   Evidence: PMID 14770309, 14770310

696. Y+Lat2 Utilized Transport
   Sodium [extracellular space] + Ornithine [cytosol] + L-Glutamine [extracellular space] => Sodium [cytosol] + L-Glutamine [cytosol] + Ornithine [extracellular space]
   Genes: SLC7A6
   Evidence: PMID 14770309, 14770310

697. Amino Acid-Polyamine-Organocation (Apc) Tcdb:2.A.3.8.15
   L-Glutamine [cytosol] + L-Histidine [extracellular space] => L-Glutamine [extracellular space] + L-Histidine [cytosol]
   Genes: SLC7A9
   Evidence: PMID 14770309, 14770310

698. Y+Lat2 Utilized Transport
   Sodium [extracellular space] + L-Glutamine [extracellular space] + L-Histidine [cytosol] => Sodium [cytosol] + L-Glutamine [cytosol] + L-Histidine [extracellular space]
   Genes: SLC7A6
   Evidence: PMID 14770309, 14770310

699. Major Facilitator (Mfs) Tcdb:2.A.1.44.1
   L-Glutamine [extracellular space] <=> L-Glutamine [cytosol]
   Genes: SLC43A1
   Evidence: PMID 10049700, 10574970, 11389679, 11557028, 11564694, 12824232, 12930836, 14574404, 16288981, 911815

700. Amino Acid-Polyamine-Organocation (Apc) Tcdb:2.A.3.8.15
   L-Serine [cytosol] + L-Histidine [extracellular space] => L-Serine [extracellular space] + L-Histidine [cytosol]
   Genes: SLC7A9
   Evidence: PMID 14770309, 14770310

701. Y+Lat2 Utilized Transport
   Sodium [extracellular space] + Glycine [extracellular space] + L-Histidine [cytosol] => Sodium [cytosol] + Glycine [cytosol] + L-Histidine [extracellular space]
   Genes: SLC7A6
   Evidence: PMID 14770309, 14770310

702. Amino Acid-Polyamine-Organocation (Apc) Tcdb:2.A.3.8.1
   Glycine [extracellular space] + L-Methionine [cytosol] <=> Glycine [cytosol] + L-Methionine [extracellular space]
   Genes: SLC7A5
   Evidence: PMID 14770309, 14770310

703. Amino Acid-Polyamine-Organocation (Apc) Tcdb:2.A.3.8.1
   Glycine [extracellular space] + L-Tryptophan [cytosol] <=> Glycine [cytosol] + L-Tryptophan [extracellular space]
   Genes: SLC7A5
   Evidence: PMID 14770309, 14770310

704. Amino Acid-Polyamine-Organocation (Apc) Tcdb:2.A.3.8.1
   Glycine [extracellular space] + L-Tyrosine [cytosol] <=> Glycine [cytosol] + L-Tyrosine [extracellular space]
   Genes: SLC7A5
   Evidence: PMID 14770309, 14770310

705. Amino Acid-Polyamine-Organocation (Apc) Tcdb:2.A.3.8.1
   Glycine [extracellular space] + L-Leucine [cytosol] <=> Glycine [cytosol] + L-Leucine [extracellular space]
   Genes: SLC7A5
   Evidence: PMID 14770309, 14770310

706. Amino Acid-Polyamine-Organocation (Apc) Tcdb:2.A.3.8.1
   Glycine [extracellular space] + L-Proline [cytosol] <=> Glycine [cytosol] + L-Proline [extracellular space]
   Genes: SLC7A5
   Evidence: PMID 14770309, 14770310

707. Amino Acid-Polyamine-Organocation (Apc) Tcdb:2.A.3.8.1
   Glycine [extracellular space] + L-Valine [cytosol] <=> Glycine [cytosol] + L-Valine [extracellular space]
   Genes: SLC7A5
   Evidence: PMID 14770309, 14770310

708. Amino Acid-Polyamine-Organocation (Apc) Tcdb:2.A.3.8.1
   Glycine [extracellular space] + L-Homoserine [cytosol] <=> Glycine [cytosol] + L-Homoserine [extracellular space]
   Genes: SLC7A5
   Evidence: PMID 14770309, 14770310

709. Y+Lat2 Utilized Transport
   Sodium [extracellular space] + Glycine [cytosol] + L-Serine [extracellular space] => Sodium [cytosol] + Glycine [extracellular space] + L-Serine [cytosol]
   Genes: SLC7A6
   Evidence: PMID 14770309, 14770310

710. Y+Lat2 Utilized Transport
   Sodium [extracellular space] + Glycine [extracellular space] + L-Serine [cytosol] => Sodium [cytosol] + Glycine [cytosol] + L-Serine [extracellular space]
   Genes: SLC7A6
   Evidence: PMID 14770309, 14770310

711. Y+Lat2 Utilized Transport
   Sodium [extracellular space] + Glycine [cytosol] + L-Methionine [extracellular space] => Sodium [cytosol] + Glycine [extracellular space] + L-Methionine [cytosol]
   Genes: SLC7A6
   Evidence: PMID 14770309, 14770310

712. Y+Lat2 Utilized Transport
   Sodium [extracellular space] + Glycine [extracellular space] + L-Methionine [cytosol] => Sodium [cytosol] + Glycine [cytosol] + L-Methionine [extracellular space]
   Genes: SLC7A6
   Evidence: PMID 14770309, 14770310

713. Y+Lat2 Utilized Transport
   Sodium [extracellular space] + Glycine [cytosol] + L-Tryptophan [extracellular space] => Sodium [cytosol] + Glycine [extracellular space] + L-Tryptophan [cytosol]
   Genes: SLC7A6
   Evidence: PMID 14770309, 14770310

714. Y+Lat2 Utilized Transport
   Sodium [extracellular space] + Glycine [extracellular space] + L-Tryptophan [cytosol] => Sodium [cytosol] + Glycine [cytosol] + L-Tryptophan [extracellular space]
   Genes: SLC7A6
   Evidence: PMID 14770309, 14770310

715. Y+Lat2 Utilized Transport
   Sodium [extracellular space] + Glycine [cytosol] + L-Phenylalanine [extracellular space] => Sodium [cytosol] + Glycine [extracellular space] + L-Phenylalanine [cytosol]
   Genes: SLC7A6
   Evidence: PMID 14770309, 14770310

716. Y+Lat2 Utilized Transport
   Sodium [extracellular space] + Glycine [extracellular space] + L-Phenylalanine [cytosol] => Sodium [cytosol] + Glycine [cytosol] + L-Phenylalanine [extracellular space]
   Genes: SLC7A6
   Evidence: PMID 14770309, 14770310

717. Y+Lat2 Utilized Transport
   Sodium [extracellular space] + Glycine [cytosol] + L-Tyrosine [extracellular space] => Sodium [cytosol] + Glycine [extracellular space] + L-Tyrosine [cytosol]
   Genes: SLC7A6
   Evidence: PMID 14770309, 14770310

718. Y+Lat2 Utilized Transport
   Sodium [extracellular space] + Glycine [extracellular space] + L-Tyrosine [cytosol] => Sodium [cytosol] + Glycine [cytosol] + L-Tyrosine [extracellular space]
   Genes: SLC7A6
   Evidence: PMID 14770309, 14770310

719. Y+Lat2 Utilized Transport
   Sodium [extracellular space] + Glycine [cytosol] + L-Leucine [extracellular space] => Sodium [cytosol] + Glycine [extracellular space] + L-Leucine [cytosol]
   Genes: SLC7A6
   Evidence: PMID 14770309, 14770310

720. Y+Lat2 Utilized Transport
   Sodium [extracellular space] + Glycine [extracellular space] + L-Leucine [cytosol] => Sodium [cytosol] + Glycine [cytosol] + L-Leucine [extracellular space]
   Genes: SLC7A6
   Evidence: PMID 14770309, 14770310

721. Y+Lat2 Utilized Transport
   Sodium [extracellular space] + Glycine [cytosol] + L-Proline [extracellular space] => Sodium [cytosol] + Glycine [extracellular space] + L-Proline [cytosol]
   Genes: SLC7A6
   Evidence: PMID 14770309, 14770310

722. Y+Lat2 Utilized Transport
   Sodium [extracellular space] + Glycine [extracellular space] + L-Proline [cytosol] => Sodium [cytosol] + Glycine [cytosol] + L-Proline [extracellular space]
   Genes: SLC7A6
   Evidence: PMID 14770309, 14770310

723. Y+Lat2 Utilized Transport
   Sodium [extracellular space] + Glycine [cytosol] + L-Valine [extracellular space] => Sodium [cytosol] + Glycine [extracellular space] + L-Valine [cytosol]
   Genes: SLC7A6
   Evidence: PMID 14770309, 14770310

724. Y+Lat2 Utilized Transport
   Sodium [extracellular space] + Glycine [extracellular space] + L-Valine [cytosol] => Sodium [cytosol] + Glycine [cytosol] + L-Valine [extracellular space]
   Genes: SLC7A6
   Evidence: PMID 14770309, 14770310

725. Y+Lat2 Utilized Transport
   Sodium [extracellular space] + Glycine [cytosol] + L-Threonine [extracellular space] => Sodium [cytosol] + Glycine [extracellular space] + L-Threonine [cytosol]
   Genes: SLC7A6
   Evidence: PMID 14770309, 14770310

726. Y+Lat2 Utilized Transport
   Sodium [extracellular space] + Glycine [extracellular space] + L-Threonine [cytosol] => Sodium [cytosol] + Glycine [cytosol] + L-Threonine [extracellular space]
   Genes: SLC7A6
   Evidence: PMID 14770309, 14770310

727. Y+Lat2 Utilized Transport
   Sodium [extracellular space] + Glycine [cytosol] + L-Homoserine [extracellular space] => Sodium [cytosol] + Glycine [extracellular space] + L-Homoserine [cytosol]
   Genes: SLC7A6
   Evidence: PMID 14770309, 14770310

728. Y+Lat2 Utilized Transport
   Sodium [extracellular space] + Glycine [extracellular space] + L-Homoserine [cytosol] => Sodium [cytosol] + Glycine [cytosol] + L-Homoserine [extracellular space]
   Genes: SLC7A6
   Evidence: PMID 14770309, 14770310

729. Y+Lat2 Utilized Transport
   Sodium [extracellular space] + Glycine [cytosol] + L-Isoleucine [extracellular space] => Sodium [cytosol] + Glycine [extracellular space] + L-Isoleucine [cytosol]
   Genes: SLC7A6
   Evidence: PMID 14770309, 14770310

730. Y+Lat2 Utilized Transport
   Sodium [extracellular space] + Glycine [extracellular space] + L-Isoleucine [cytosol] => Sodium [cytosol] + Glycine [cytosol] + L-Isoleucine [extracellular space]
   Genes: SLC7A6
   Evidence: PMID 14770309, 14770310

731. Amino Acid-Polyamine-Organocation (Apc) Tcdb:2.A.3.8.15
   Glycine [cytosol] + L-Lysine [extracellular space] => Glycine [extracellular space] + L-Lysine [cytosol]
   Genes: SLC7A9
   Evidence: PMID 14770309, 14770310

732. Y+Lat2 Utilized Transport
   Sodium [extracellular space] + Glycine [extracellular space] + L-Lysine [cytosol] => Sodium [cytosol] + Glycine [cytosol] + L-Lysine [extracellular space]
   Genes: SLC7A6
   Evidence: PMID 14770309, 14770310

733. Amino Acid-Polyamine-Organocation (Apc) Tcdb:2.A.3.8.15
   Glycine [cytosol] + Ornithine [extracellular space] => Ornithine [cytosol] + Glycine [extracellular space]
   Genes: SLC7A9
   Evidence: PMID 14770309, 14770310

734. Y+Lat2 Utilized Transport
   Sodium [extracellular space] + Ornithine [cytosol] + Glycine [extracellular space] => Sodium [cytosol] + Glycine [cytosol] + Ornithine [extracellular space]
   Genes: SLC7A6
   Evidence: PMID 14770309, 14770310

735. Hydrolysis of Glycylycine for Uptake
   H2O + Glycyl-Glycine <=> 2 Glycine  (cytosol)
   Genes: CNDP1 or CNDP2
   Evidence: PMID 6993048, 4919261, 20178671, 12473676
   Note: Dipeptides and tripeptides enter the brush border of the intestinal mucosal cells, where they are hydrolyzed to free amino acids, which are then transported into hepatic portal vein. Peptides entering by transcellular or paracellular mechanisms elicit allergic reactions to food (Robert K. Murray, David A. Bender, Kathleen M. Botham, Peter J. kennelly, Victor W. Rodwell, P. Anthony Weil (2009) 28th edition, Harpers illustrated biochemistry,Mc Graw Hill, page 462). formation and hydrolysis of diglycine is a reversible process (David L. Nelson, Michael M. Cox, Lehniniger principles of biochemistr

736. Hydrolysis of Glycylsarcosine for Uptake
   H2O + Glycylsarcosine <=> Glycine + Sarcosine  (cytosol)
   Genes: TPP1
   Evidence: PMID 6746633, 4778946, 7171621, 3293467
   Note: glycine-sarcosine is resistant to hydrolysis and the only enzyme to catalyze hydrolysis is prolidase in rabbit intestine (PMID:6746633). Further glycine-sarcosine and glycylalanine have been assumed to have a common transport system. It may also remain intact (PMID: 3293467).

737. Transport of Glycine with Symport of Sodium And Antiport of Proton by Snat5 Transporter
   H+ [cytosol] + Sodium [extracellular space] + Glycine [extracellular space] <=> H+ [extracellular space] + Sodium [cytosol] + Glycine [cytosol]
   Genes: SLC38A5
   Evidence: PMID 12845534, 18195088
   Note: SNAT5 performs both symport with sodium and antiport with proton, for the net transport of neutral amino acid into the cell. Cellular localization has been reported in stomach, brain, liver, lung, small intestine, spleen, colon and kidney. (PMID: 12845534)

738. Hydrolysis of Glycylproline
   H2O + L-Prolinylglycine <=> Glycine + L-Proline  (cytosol)
   Genes: PEPD
   Evidence: PMID 15552267

739. Hydrolysis of Leucylglycine, EC 3.4.11.1
   H2O + Leucyl-Glycine <=> Glycine + L-Leucine  (cytosol)
   Note: most probable reaction. added during gap filling.

740. Hydrolysis of Glycylleucine, EC 3.4.11.2
   H2O + Glycylleucine <=> Glycine + L-Leucine  (cytosol)
   Genes: DPEP1 or CNDP2
   Evidence: PMID 4074331, 964683
   Note: BRENDA also lists beta-Ala-His dipeptidase (E.C. 3.4.13.20) as another enzyme catalyzing this reaction, but no literature evidence found.

741. Hydrolysis of Prolylglycine, EC 3.4.13.18
   H2O + Glycylproline <=> Glycine + L-Proline  (cytosol)
   Genes: PEPD
   Evidence: PMID 14580160, 2317925, 18340504
   Note: prolidase 1 and 2 both have same E.C. Numbers, prolidase 1 has a substrate preference for glycylproline where as prolidase 2 catalyzes very slowly this reaction (PMID: 14580160).

742. Glycine Reversible Transport via Proton Symport
   H+ [extracellular space] + Glycine [extracellular space] <=> H+ [cytosol] + Glycine [cytosol]
   Genes: SLC36A2 or SLC36A1
   Evidence: PMID 11390972, 11959859

743. Amino Acid-Polyamine-Organocation (Apc) Tcdb:2.A.3.8.1
   L-Serine [extracellular space] + L-Proline [cytosol] <=> L-Serine [cytosol] + L-Proline [extracellular space]
   Genes: SLC7A5
   Evidence: PMID 14770309, 14770310

744. Na+/Proline-L Symporter
   Sodium [extracellular space] + L-Proline [extracellular space] => Sodium [cytosol] + L-Proline [cytosol]
   Genes: SLC38A4 or SLC38A1 or SLC38A2 or (SLC6A19 and CLTRN) or (SLC6A19 and ACE2)
   Evidence: PMID 10747860, 10891391, 10930503, 11325958, 11342143, 11414754

745. Amino Acid-Polyamine-Organocation (Apc) Tcdb:2.A.3.8.1
   L-Methionine [extracellular space] + L-Proline [cytosol] <=> L-Methionine [cytosol] + L-Proline [extracellular space]
   Genes: SLC7A5
   Evidence: PMID 14770309, 14770310

746. L-Methionine Transport via Diffusion (Extracellular to Cytosol)
   L-Methionine [extracellular space] <=> L-Methionine [cytosol]
   Genes: SLC43A1 or SLC43A2
   Evidence: PMID 12930836, 14624363, 15659399

747. Amino Acid-Polyamine-Organocation (Apc) Tcdb:2.A.3.8.1
   L-Serine [extracellular space] + L-Methionine [cytosol] <=> L-Serine [cytosol] + L-Methionine [extracellular space]
   Genes: SLC7A5
   Evidence: PMID 14770309, 14770310

748. Methionine/Leucine Exchange (Met In)
   L-Leucine [cytosol] + L-Methionine [extracellular space] => L-Methionine [cytosol] + L-Leucine [extracellular space]
   Genes: SLC3A2 and SLC7A5
   Evidence: PMID 14770310
   Note: SAB  see PMID 14770310

749. Transport of L-Leucine via Sodium Symport
   Sodium [extracellular space] + L-Leucine [extracellular space] => Sodium [cytosol] + L-Leucine [cytosol]
   Genes: SLC38A1 or SLC7A3 or SLC3A2 or SLC7A2 or SLC7A1 or SLC6A14 or SLC38A4 or (SLC6A19 and CLTRN) or (SLC6A19 and ACE2)
   Evidence: PMID 10391915, 10891391, 11325958, 11342143, 11414754, 11591158, 11891586, 12049641, 1348489, 1376926, 14770310, 7534987, 8954799

750. Transport of L-Leucine  via Diffusion
   L-Leucine [extracellular space] <=> L-Leucine [cytosol]
   Genes: SLC43A1 or SLC43A2
   Evidence: PMID 12930836, 14624363, 15659399

751. Amino Acid-Polyamine-Organocation (Apc) Tcdb:2.A.3.8.1
   L-Serine [extracellular space] + L-Leucine [cytosol] <=> L-Serine [cytosol] + L-Leucine [extracellular space]
   Genes: SLC7A5
   Evidence: PMID 14770309, 14770310

752. Amino Acid-Polyamine-Organocation (Apc) Tcdb:2.A.3.8.1
   L-Leucine [cytosol] + L-Tryptophan [extracellular space] <=> L-Leucine [extracellular space] + L-Tryptophan [cytosol]
   Genes: SLC7A5
   Evidence: PMID 14770309, 14770310

753. Amino Acid-Polyamine-Organocation (Apc) Tcdb:2.A.3.8.1
   L-Leucine [cytosol] + L-Phenylalanine [extracellular space] <=> L-Leucine [extracellular space] + L-Phenylalanine [cytosol]
   Genes: SLC7A5
   Evidence: PMID 14770309, 14770310

754. Amino Acid-Polyamine-Organocation (Apc) Tcdb:2.A.3.8.1
   L-Leucine [cytosol] + L-Tyrosine [extracellular space] <=> L-Tyrosine [cytosol] + L-Leucine [extracellular space]
   Genes: SLC7A5
   Evidence: PMID 14770309, 14770310

755. Amino Acid-Polyamine-Organocation (Apc) Tcdb:2.A.3.8.1
   L-Leucine [extracellular space] + L-Proline [cytosol] <=> L-Leucine [cytosol] + L-Proline [extracellular space]
   Genes: SLC7A5
   Evidence: PMID 14770309, 14770310

756. Amino Acid-Polyamine-Organocation (Apc) Tcdb:2.A.3.8.1
   L-Leucine [extracellular space] + L-Valine [cytosol] <=> L-Leucine [cytosol] + L-Valine [extracellular space]
   Genes: SLC7A5
   Evidence: PMID 14770309, 14770310

757. Amino Acid-Polyamine-Organocation (Apc) Tcdb:2.A.3.8.1
   L-Threonine [cytosol] + L-Leucine [extracellular space] <=> L-Threonine [extracellular space] + L-Leucine [cytosol]
   Genes: SLC7A5
   Evidence: PMID 14770309, 14770310

758. Amino Acid-Polyamine-Organocation (Apc) Tcdb:2.A.3.8.1
   L-Homoserine [cytosol] + L-Leucine [extracellular space] <=> L-Homoserine [extracellular space] + L-Leucine [cytosol]
   Genes: SLC7A5
   Evidence: PMID 14770309, 14770310

759. L-Homoserine via Sodium Symport
   Sodium [extracellular space] + L-Homoserine [extracellular space] => Sodium [cytosol] + L-Homoserine [cytosol]
   Genes: SLC7A1 or SLC7A3 or SLC7A2
   Evidence: PMID 11591158, 11891586, 12049641, 1348489, 14770310, 7534987, 8954799

760. Amino Acid-Polyamine-Organocation (Apc) Tcdb:2.A.3.8.1
   L-Serine [extracellular space] + L-Homoserine [cytosol] <=> L-Serine [cytosol] + L-Homoserine [extracellular space]
   Genes: SLC7A5
   Evidence: PMID 14770309, 14770310

761. Amino Acid-Polyamine-Organocation (Apc) Tcdb:2.A.3.8.1
   L-Homoserine [cytosol] + L-Methionine [extracellular space] <=> L-Methionine [cytosol] + L-Homoserine [extracellular space]
   Genes: SLC7A5
   Evidence: PMID 14770309, 14770310

762. Amino Acid-Polyamine-Organocation (Apc) Tcdb:2.A.3.8.1
   L-Homoserine [cytosol] + L-Tryptophan [extracellular space] <=> L-Homoserine [extracellular space] + L-Tryptophan [cytosol]
   Genes: SLC7A5
   Evidence: PMID 14770309, 14770310

763. Amino Acid-Polyamine-Organocation (Apc) Tcdb:2.A.3.8.1
   L-Homoserine [cytosol] + L-Phenylalanine [extracellular space] <=> L-Homoserine [extracellular space] + L-Phenylalanine [cytosol]
   Genes: SLC7A5
   Evidence: PMID 14770309, 14770310

764. Amino Acid-Polyamine-Organocation (Apc) Tcdb:2.A.3.8.1
   L-Homoserine [cytosol] + L-Tyrosine [extracellular space] <=> L-Homoserine [extracellular space] + L-Tyrosine [cytosol]
   Genes: SLC7A5
   Evidence: PMID 14770309, 14770310

765. Amino Acid-Polyamine-Organocation (Apc) Tcdb:2.A.3.8.1
   L-Homoserine [cytosol] + L-Proline [extracellular space] <=> L-Homoserine [extracellular space] + L-Proline [cytosol]
   Genes: SLC7A5
   Evidence: PMID 14770309, 14770310

766. Amino Acid-Polyamine-Organocation (Apc) Tcdb:2.A.3.8.1
   L-Homoserine [cytosol] + L-Valine [extracellular space] <=> L-Homoserine [extracellular space] + L-Valine [cytosol]
   Genes: SLC7A5
   Evidence: PMID 14770309, 14770310

767. Amino Acid-Polyamine-Organocation (Apc) Tcdb:2.A.3.8.1
   L-Threonine [extracellular space] + L-Homoserine [cytosol] <=> L-Threonine [cytosol] + L-Homoserine [extracellular space]
   Genes: SLC7A5
   Evidence: PMID 14770309, 14770310

768. Amino Acid-Polyamine-Organocation (Apc) Tcdb:2.A.3.8.1
   L-Homoserine [extracellular space] + L-Isoleucine [cytosol] <=> L-Homoserine [cytosol] + L-Isoleucine [extracellular space]
   Genes: SLC7A5
   Evidence: PMID 14770309, 14770310

769. Y+Lat2 Utilized Transport
   Sodium [extracellular space] + L-Serine [extracellular space] + L-Homoserine [cytosol] => Sodium [cytosol] + L-Serine [cytosol] + L-Homoserine [extracellular space]
   Genes: SLC7A6
   Evidence: PMID 14770309, 14770310

770. Y+Lat2 Utilized Transport
   Sodium [extracellular space] + L-Serine [cytosol] + L-Homoserine [extracellular space] => Sodium [cytosol] + L-Serine [extracellular space] + L-Homoserine [cytosol]
   Genes: SLC7A6
   Evidence: PMID 14770309, 14770310

771. Y+Lat2 Utilized Transport
   Sodium [extracellular space] + L-Homoserine [cytosol] + L-Methionine [extracellular space] => Sodium [cytosol] + L-Methionine [cytosol] + L-Homoserine [extracellular space]
   Genes: SLC7A6
   Evidence: PMID 14770309, 14770310

772. Y+Lat2 Utilized Transport
   Sodium [extracellular space] + L-Methionine [cytosol] + L-Homoserine [extracellular space] => Sodium [cytosol] + L-Homoserine [cytosol] + L-Methionine [extracellular space]
   Genes: SLC7A6
   Evidence: PMID 14770309, 14770310

773. Y+Lat2 Utilized Transport
   Sodium [extracellular space] + L-Homoserine [cytosol] + L-Tryptophan [extracellular space] => Sodium [cytosol] + L-Homoserine [extracellular space] + L-Tryptophan [cytosol]
   Genes: SLC7A6
   Evidence: PMID 14770309, 14770310

774. Y+Lat2 Utilized Transport
   Sodium [extracellular space] + L-Homoserine [extracellular space] + L-Tryptophan [cytosol] => Sodium [cytosol] + L-Homoserine [cytosol] + L-Tryptophan [extracellular space]
   Genes: SLC7A6
   Evidence: PMID 14770309, 14770310

775. Y+Lat2 Utilized Transport
   Sodium [extracellular space] + L-Homoserine [cytosol] + L-Phenylalanine [extracellular space] => Sodium [cytosol] + L-Homoserine [extracellular space] + L-Phenylalanine [cytosol]
   Genes: SLC7A6
   Evidence: PMID 14770309, 14770310

776. Y+Lat2 Utilized Transport
   Sodium [extracellular space] + L-Homoserine [extracellular space] + L-Phenylalanine [cytosol] => Sodium [cytosol] + L-Homoserine [cytosol] + L-Phenylalanine [extracellular space]
   Genes: SLC7A6
   Evidence: PMID 14770309, 14770310

777. Y+Lat2 Utilized Transport
   Sodium [extracellular space] + L-Homoserine [cytosol] + L-Tyrosine [extracellular space] => Sodium [cytosol] + L-Homoserine [extracellular space] + L-Tyrosine [cytosol]
   Genes: SLC7A6
   Evidence: PMID 14770309, 14770310

778. Y+Lat2 Utilized Transport
   Sodium [extracellular space] + L-Homoserine [extracellular space] + L-Tyrosine [cytosol] => Sodium [cytosol] + L-Homoserine [cytosol] + L-Tyrosine [extracellular space]
   Genes: SLC7A6
   Evidence: PMID 14770309, 14770310

779. Y+Lat2 Utilized Transport
   Sodium [extracellular space] + L-Homoserine [cytosol] + L-Leucine [extracellular space] => Sodium [cytosol] + L-Homoserine [extracellular space] + L-Leucine [cytosol]
   Genes: SLC7A6
   Evidence: PMID 14770309, 14770310

780. Y+Lat2 Utilized Transport
   Sodium [extracellular space] + L-Homoserine [extracellular space] + L-Leucine [cytosol] => Sodium [cytosol] + L-Homoserine [cytosol] + L-Leucine [extracellular space]
   Genes: SLC7A6
   Evidence: PMID 14770309, 14770310

781. Y+Lat2 Utilized Transport
   Sodium [extracellular space] + L-Homoserine [cytosol] + L-Proline [extracellular space] => Sodium [cytosol] + L-Homoserine [extracellular space] + L-Proline [cytosol]
   Genes: SLC7A6
   Evidence: PMID 14770309, 14770310

782. Y+Lat2 Utilized Transport
   Sodium [extracellular space] + L-Homoserine [extracellular space] + L-Proline [cytosol] => Sodium [cytosol] + L-Homoserine [cytosol] + L-Proline [extracellular space]
   Genes: SLC7A6
   Evidence: PMID 14770309, 14770310

783. Y+Lat2 Utilized Transport
   Sodium [extracellular space] + L-Homoserine [cytosol] + L-Valine [extracellular space] => Sodium [cytosol] + L-Homoserine [extracellular space] + L-Valine [cytosol]
   Genes: SLC7A6
   Evidence: PMID 14770309, 14770310

784. Y+Lat2 Utilized Transport
   Sodium [extracellular space] + L-Homoserine [extracellular space] + L-Valine [cytosol] => Sodium [cytosol] + L-Homoserine [cytosol] + L-Valine [extracellular space]
   Genes: SLC7A6
   Evidence: PMID 14770309, 14770310

785. Y+Lat2 Utilized Transport
   Sodium [extracellular space] + L-Threonine [extracellular space] + L-Homoserine [cytosol] => Sodium [cytosol] + L-Threonine [cytosol] + L-Homoserine [extracellular space]
   Genes: SLC7A6
   Evidence: PMID 14770309, 14770310

786. Y+Lat2 Utilized Transport
   Sodium [extracellular space] + L-Threonine [cytosol] + L-Homoserine [extracellular space] => Sodium [cytosol] + L-Threonine [extracellular space] + L-Homoserine [cytosol]
   Genes: SLC7A6
   Evidence: PMID 14770309, 14770310

787. Y+Lat2 Utilized Transport
   Sodium [extracellular space] + L-Homoserine [cytosol] + L-Isoleucine [extracellular space] => Sodium [cytosol] + L-Homoserine [extracellular space] + L-Isoleucine [cytosol]
   Genes: SLC7A6
   Evidence: PMID 14770309, 14770310

788. Y+Lat2 Utilized Transport
   Sodium [extracellular space] + L-Homoserine [extracellular space] + L-Isoleucine [cytosol] => Sodium [cytosol] + L-Homoserine [cytosol] + L-Isoleucine [extracellular space]
   Genes: SLC7A6
   Evidence: PMID 14770309, 14770310

789. Amino Acid-Polyamine-Organocation (Apc) Tcdb:2.A.3.8.15
   L-Lysine [extracellular space] + L-Homoserine [cytosol] => L-Lysine [cytosol] + L-Homoserine [extracellular space]
   Genes: SLC7A9
   Evidence: PMID 14770309, 14770310

790. Y+Lat2 Utilized Transport
   Sodium [extracellular space] + L-Lysine [cytosol] + L-Homoserine [extracellular space] => Sodium [cytosol] + L-Lysine [extracellular space] + L-Homoserine [cytosol]
   Genes: SLC7A6
   Evidence: PMID 14770309, 14770310

791. Amino Acid-Polyamine-Organocation (Apc) Tcdb:2.A.3.8.15
   L-Homoserine [cytosol] + Ornithine [extracellular space] => Ornithine [cytosol] + L-Homoserine [extracellular space]
   Genes: SLC7A9
   Evidence: PMID 14770309, 14770310

792. Y+Lat2 Utilized Transport
   Sodium [extracellular space] + Ornithine [cytosol] + L-Homoserine [extracellular space] => Sodium [cytosol] + L-Homoserine [cytosol] + Ornithine [extracellular space]
   Genes: SLC7A6
   Evidence: PMID 14770309, 14770310

793. Amino Acid-Polyamine-Organocation (Apc) Tcdb:2.A.3.8.15
   L-Histidine [extracellular space] + L-Homoserine [cytosol] => L-Homoserine [extracellular space] + L-Histidine [cytosol]
   Genes: SLC7A9
   Evidence: PMID 14770309, 14770310

794. Y+Lat2 Utilized Transport
   Sodium [extracellular space] + L-Serine [extracellular space] + L-Histidine [cytosol] => Sodium [cytosol] + L-Serine [cytosol] + L-Histidine [extracellular space]
   Genes: SLC7A6
   Evidence: PMID 14770309, 14770310

795. Amino Acid-Polyamine-Organocation (Apc) Tcdb:2.A.3.8.15
   L-Methionine [cytosol] + L-Histidine [extracellular space] => L-Histidine [cytosol] + L-Methionine [extracellular space]
   Genes: SLC7A9
   Evidence: PMID 14770309, 14770310

796. Y+Lat2 Utilized Transport
   Sodium [extracellular space] + L-Histidine [cytosol] + L-Methionine [extracellular space] => Sodium [cytosol] + L-Methionine [cytosol] + L-Histidine [extracellular space]
   Genes: SLC7A6
   Evidence: PMID 14770309, 14770310

797. Amino Acid-Polyamine-Organocation (Apc) Tcdb:2.A.3.8.15
   L-Histidine [extracellular space] + L-Tryptophan [cytosol] => L-Histidine [cytosol] + L-Tryptophan [extracellular space]
   Genes: SLC7A9
   Evidence: PMID 14770309, 14770310

798. Y+Lat2 Utilized Transport
   Sodium [extracellular space] + L-Histidine [cytosol] + L-Tryptophan [extracellular space] => Sodium [cytosol] + L-Histidine [extracellular space] + L-Tryptophan [cytosol]
   Genes: SLC7A6
   Evidence: PMID 14770309, 14770310

799. Amino Acid-Polyamine-Organocation (Apc) Tcdb:2.A.3.8.15
   L-Histidine [extracellular space] + L-Phenylalanine [cytosol] => L-Histidine [cytosol] + L-Phenylalanine [extracellular space]
   Genes: SLC7A9
   Evidence: PMID 14770309, 14770310

800. Y+Lat2 Utilized Transport
   Sodium [extracellular space] + L-Histidine [cytosol] + L-Phenylalanine [extracellular space] => Sodium [cytosol] + L-Histidine [extracellular space] + L-Phenylalanine [cytosol]
   Genes: SLC7A6
   Evidence: PMID 14770309, 14770310

801. Amino Acid-Polyamine-Organocation (Apc) Tcdb:2.A.3.8.15
   L-Histidine [extracellular space] + L-Tyrosine [cytosol] => L-Histidine [cytosol] + L-Tyrosine [extracellular space]
   Genes: SLC7A9
   Evidence: PMID 14770309, 14770310

802. Y+Lat2 Utilized Transport
   Sodium [extracellular space] + L-Histidine [cytosol] + L-Tyrosine [extracellular space] => Sodium [cytosol] + L-Histidine [extracellular space] + L-Tyrosine [cytosol]
   Genes: SLC7A6
   Evidence: PMID 14770309, 14770310

803. Amino Acid-Polyamine-Organocation (Apc) Tcdb:2.A.3.8.15
   L-Histidine [extracellular space] + L-Leucine [cytosol] => L-Histidine [cytosol] + L-Leucine [extracellular space]
   Genes: SLC7A9
   Evidence: PMID 14770309, 14770310

804. Y+Lat2 Utilized Transport
   Sodium [extracellular space] + L-Histidine [cytosol] + L-Leucine [extracellular space] => Sodium [cytosol] + L-Histidine [extracellular space] + L-Leucine [cytosol]
   Genes: SLC7A6
   Evidence: PMID 14770309, 14770310

805. Amino Acid-Polyamine-Organocation (Apc) Tcdb:2.A.3.8.15
   L-Histidine [extracellular space] + L-Proline [cytosol] => L-Histidine [cytosol] + L-Proline [extracellular space]
   Genes: SLC7A9
   Evidence: PMID 14770309, 14770310

806. Y+Lat2 Utilized Transport
   Sodium [extracellular space] + L-Histidine [cytosol] + L-Proline [extracellular space] => Sodium [cytosol] + L-Histidine [extracellular space] + L-Proline [cytosol]
   Genes: SLC7A6
   Evidence: PMID 14770309, 14770310

807. Amino Acid-Polyamine-Organocation (Apc) Tcdb:2.A.3.8.15
   L-Histidine [extracellular space] + L-Valine [cytosol] => L-Histidine [cytosol] + L-Valine [extracellular space]
   Genes: SLC7A9
   Evidence: PMID 14770309, 14770310

808. Y+Lat2 Utilized Transport
   Sodium [extracellular space] + L-Histidine [cytosol] + L-Valine [extracellular space] => Sodium [cytosol] + L-Histidine [extracellular space] + L-Valine [cytosol]
   Genes: SLC7A6
   Evidence: PMID 14770309, 14770310

809. Amino Acid-Polyamine-Organocation (Apc) Tcdb:2.A.3.8.15
   L-Threonine [cytosol] + L-Histidine [extracellular space] => L-Threonine [extracellular space] + L-Histidine [cytosol]
   Genes: SLC7A9
   Evidence: PMID 14770309, 14770310

810. Y+Lat2 Utilized Transport
   Sodium [extracellular space] + L-Threonine [extracellular space] + L-Histidine [cytosol] => Sodium [cytosol] + L-Threonine [cytosol] + L-Histidine [extracellular space]
   Genes: SLC7A6
   Evidence: PMID 14770309, 14770310

811. Amino Acid-Polyamine-Organocation (Apc) Tcdb:2.A.3.8.15
   L-Histidine [extracellular space] + L-Isoleucine [cytosol] => L-Histidine [cytosol] + L-Isoleucine [extracellular space]
   Genes: SLC7A9
   Evidence: PMID 14770309, 14770310

812. Y+Lat2 Utilized Transport
   Sodium [extracellular space] + L-Homoserine [extracellular space] + L-Histidine [cytosol] => Sodium [cytosol] + L-Histidine [extracellular space] + L-Homoserine [cytosol]
   Genes: SLC7A6
   Evidence: PMID 14770309, 14770310

813. Transport of L-Histidine by Y+ Transporter
   L-Histidine [cytosol] <=> L-Histidine [extracellular space]
   Genes: SLC7A1
   Evidence: PMID 14770310, 12506130, 17494634, 18195088
   Note: ubiquitously expressed y+ transport system, mediates uniport transport of arginine, lysine, ornithine and histidine. (PMID:18195088). Located on the basolateral surface, mediates a bidirectional uniport transport of actionic amino acid and is Na+ independent (PMID: 17494634). Recon 1 contains the reactions but with irrversible form.

814. Transport of L-Histidine with Symport of Sodium And Antiport of Proton by Snat5 Transporter
   H+ [cytosol] + Sodium [extracellular space] + L-Histidine [extracellular space] <=> H+ [extracellular space] + Sodium [cytosol] + L-Histidine [cytosol]
   Genes: SLC38A5
   Evidence: PMID 12845534, 18195088
   Note: SNAT5 performs both symport with sodium and antiport with proton, for the net transport of neutral amino acid into the cell. Cellular localization has been reported in stomach, brain, liver, lung, small intestine, spleen, colon and kidney. (PMID: 12845534)

815. Y+Lat2 Utilized Transport
   Sodium [extracellular space] + L-Histidine [cytosol] + L-Isoleucine [extracellular space] => Sodium [cytosol] + L-Histidine [extracellular space] + L-Isoleucine [cytosol]
   Genes: SLC7A6
   Evidence: PMID 14770309, 14770310

816. HMR 9593
   2 Sodium [extracellular space] + Chloride [extracellular space] + L-Histidine [extracellular space] => 2 Sodium [cytosol] + Chloride [cytosol] + L-Histidine [cytosol]
   Genes: SLC6A14 or SLC6A9

817. Amino Acid-Polyamine-Organocation (Apc) Tcdb:2.A.3.8.1
   L-Serine [extracellular space] + L-Isoleucine [cytosol] <=> L-Serine [cytosol] + L-Isoleucine [extracellular space]
   Genes: SLC7A5
   Evidence: PMID 14770309, 14770310

818. Transport of L-Isoleucine  via Sodium Symport
   Sodium [extracellular space] + L-Isoleucine [extracellular space] => Sodium [cytosol] + L-Isoleucine [cytosol]
   Genes: SLC6A14 or (SLC6A19 and CLTRN) or (SLC6A19 and ACE2)
   Evidence: PMID 11133652, 12719981

819. Amino Acid-Polyamine-Organocation (Apc) Tcdb:2.A.3.8.1
   L-Isoleucine [cytosol] + L-Methionine [extracellular space] <=> L-Methionine [cytosol] + L-Isoleucine [extracellular space]
   Genes: SLC7A5
   Evidence: PMID 14770309, 14770310

820. Amino Acid-Polyamine-Organocation (Apc) Tcdb:2.A.3.8.1
   L-Isoleucine [cytosol] + L-Tryptophan [extracellular space] <=> L-Isoleucine [extracellular space] + L-Tryptophan [cytosol]
   Genes: SLC7A5
   Evidence: PMID 14770309, 14770310

821. Amino Acid-Polyamine-Organocation (Apc) Tcdb:2.A.3.8.1
   L-Isoleucine [cytosol] + L-Phenylalanine [extracellular space] <=> L-Isoleucine [extracellular space] + L-Phenylalanine [cytosol]
   Genes: SLC7A5
   Evidence: PMID 14770309, 14770310

822. Amino Acid-Polyamine-Organocation (Apc) Tcdb:2.A.3.8.1
   L-Isoleucine [cytosol] + L-Tyrosine [extracellular space] <=> L-Tyrosine [cytosol] + L-Isoleucine [extracellular space]
   Genes: SLC7A5
   Evidence: PMID 14770309, 14770310

823. Amino Acid-Polyamine-Organocation (Apc) Tcdb:2.A.3.8.1
   L-Isoleucine [cytosol] + L-Leucine [extracellular space] <=> L-Isoleucine [extracellular space] + L-Leucine [cytosol]
   Genes: SLC7A5
   Evidence: PMID 14770309, 14770310

824. Amino Acid-Polyamine-Organocation (Apc) Tcdb:2.A.3.8.1
   L-Isoleucine [cytosol] + L-Proline [extracellular space] <=> L-Isoleucine [extracellular space] + L-Proline [cytosol]
   Genes: SLC7A5
   Evidence: PMID 14770309, 14770310

825. Amino Acid-Polyamine-Organocation (Apc) Tcdb:2.A.3.8.1
   L-Isoleucine [cytosol] + L-Valine [extracellular space] <=> L-Isoleucine [extracellular space] + L-Valine [cytosol]
   Genes: SLC7A5
   Evidence: PMID 14770309, 14770310

826. Amino Acid-Polyamine-Organocation (Apc) Tcdb:2.A.3.8.1
   L-Threonine [extracellular space] + L-Isoleucine [cytosol] <=> L-Threonine [cytosol] + L-Isoleucine [extracellular space]
   Genes: SLC7A5
   Evidence: PMID 14770309, 14770310

827. Y+Lat2 Utilized Transport
   Sodium [extracellular space] + L-Serine [cytosol] + L-Isoleucine [extracellular space] => Sodium [cytosol] + L-Serine [extracellular space] + L-Isoleucine [cytosol]
   Genes: SLC7A6
   Evidence: PMID 14770309, 14770310

828. Y+Lat2 Utilized Transport
   Sodium [extracellular space] + L-Serine [extracellular space] + L-Isoleucine [cytosol] => Sodium [cytosol] + L-Serine [cytosol] + L-Isoleucine [extracellular space]
   Genes: SLC7A6
   Evidence: PMID 14770309, 14770310

829. Y+Lat2 Utilized Transport
   Sodium [extracellular space] + L-Methionine [cytosol] + L-Isoleucine [extracellular space] => Sodium [cytosol] + L-Isoleucine [cytosol] + L-Methionine [extracellular space]
   Genes: SLC7A6
   Evidence: PMID 14770309, 14770310

830. Y+Lat2 Utilized Transport
   Sodium [extracellular space] + L-Isoleucine [cytosol] + L-Methionine [extracellular space] => Sodium [cytosol] + L-Methionine [cytosol] + L-Isoleucine [extracellular space]
   Genes: SLC7A6
   Evidence: PMID 14770309, 14770310

831. Y+Lat2 Utilized Transport
   Sodium [extracellular space] + L-Isoleucine [extracellular space] + L-Tryptophan [cytosol] => Sodium [cytosol] + L-Isoleucine [cytosol] + L-Tryptophan [extracellular space]
   Genes: SLC7A6
   Evidence: PMID 14770309, 14770310

832. Y+Lat2 Utilized Transport
   Sodium [extracellular space] + L-Isoleucine [cytosol] + L-Tryptophan [extracellular space] => Sodium [cytosol] + L-Isoleucine [extracellular space] + L-Tryptophan [cytosol]
   Genes: SLC7A6
   Evidence: PMID 14770309, 14770310

833. Y+Lat2 Utilized Transport
   Sodium [extracellular space] + L-Isoleucine [extracellular space] + L-Phenylalanine [cytosol] => Sodium [cytosol] + L-Isoleucine [cytosol] + L-Phenylalanine [extracellular space]
   Genes: SLC7A6
   Evidence: PMID 14770309, 14770310

834. Y+Lat2 Utilized Transport
   Sodium [extracellular space] + L-Isoleucine [cytosol] + L-Phenylalanine [extracellular space] => Sodium [cytosol] + L-Isoleucine [extracellular space] + L-Phenylalanine [cytosol]
   Genes: SLC7A6
   Evidence: PMID 14770309, 14770310

835. Y+Lat2 Utilized Transport
   Sodium [extracellular space] + L-Tyrosine [cytosol] + L-Isoleucine [extracellular space] => Sodium [cytosol] + L-Isoleucine [cytosol] + L-Tyrosine [extracellular space]
   Genes: SLC7A6
   Evidence: PMID 14770309, 14770310